AMFR: innate immunity interactions
Curated in InnateDB. Organism: Homo sapiens.

- ADRB2 physically associates with AMFR (physical association). affinity chromatography technology, epithelial cell, embryonic kidney cell line, PMID 23798571